Reaction: Hemoglobin [side 1] = Hemoglobin [side 2]
Mass and charge balanced. Transport between compartments.
Compounds:
- Hemoglobin (MNXM1092075; biggM:Hb)

The same reaction in each source database:
- BiGG: Hemoglobin [model boundary] = Hemoglobin [extracellular]
- BiGG: Hemoglobin [lysosome] = Hemoglobin [extracellular]

Names: Hemoglobin exchange; Hemoglobintransport,lysosome

Source identifiers: BiGG EX_Hb_e, BiGG Hbt
MetaNetX MNXR156463
